THI72 (SGD:S000005718)
GO-CAM causal activity model. Organism: Saccharomyces cerevisiae S288C.

Annotated activities:
- THI72 has 5-amino-1-ribofuranosylimidazole-4-carboxamide transmembrane transporter activity [PMID 24778186]
- THI72 acts in thiamine transport [PMID 16850348]
- THI72 acts in 5-amino-1-ribofuranosylimidazole-4-carboxamide transmembrane transport [PMID 24778186]
Other statements:
- THI72 (located in cell periphery) [PMID 26928762]
- THI72 (located in fungal-type vacuole) [PMID 26928762]